A KEGG module

Reaction steps
Step 1: D-Glucose 1-phosphate => dTDP-glucose. dTTP + D-Glucose 1-phosphate <=> Diphosphate + dTDP-glucose (R02328, EC 2.7.7.24); catalysed by glucose-1-phosphate thymidylyltransferase (rfbA, rmlA, K00973). Genes: E. coli rfbA, rffH.
Step 2: dTDP-glucose => dTDP-4-oxo-6-deoxy-D-glucose. dTDP-glucose <=> dTDP-4-oxo-6-deoxy-D-glucose + H2O (R06513, EC 4.2.1.46); catalysed by dTDP-glucose 4,6-dehydratase (rfbB, rmlB, K01710). Genes: human TGDS; E. coli rfbB, rffG.
Step 3: dTDP-4-oxo-6-deoxy-D-glucose => dTDP-D-fucose. dTDP-D-fucose + NADP+ <=> dTDP-4-oxo-6-deoxy-D-glucose + NADPH + H+ (R05687, EC 1.1.1.266); catalysed by dTDP-4-dehydro-6-deoxyglucose reductase (fcd, K13306).
Step 4: dTDP-D-fucose => dTDP-alpha-D-fucofuranose. dTDP-D-fucose <=> dTDP-alpha-D-fucofuranose (R10536, EC 5.4.99.59); catalysed by dTDP-fucopyranose mutase (fcf2, K20678).

Required orthologs, block by block
Step 1: glucose-1-phosphate thymidylyltransferase (rfbA, rmlA, K00973)
Step 2: dTDP-glucose 4,6-dehydratase (rfbB, rmlB, K01710)
Step 3: dTDP-4-dehydro-6-deoxyglucose reductase (fcd, K13306)
Step 4: dTDP-fucopyranose mutase (fcf2, K20678)

Logical definition
K00973 K01710 K13306 K20678

Name of this module: dTDP-D-Fucf biosynthesis, Glc-1P => dTDP-D-Fucf
KEGG module M01027
Type: Pathway module

Pathways
* Polyketide sugar unit biosynthesis (map00523)
* O-Antigen nucleotide sugar biosynthesis (map00541)
* Metabolic pathways (map01100)
* Biosynthesis of nucleotide sugars (map01250)
